# murR regulon

Organism: Bacillus subtilis 168
Source: SubtiWiki

transcriptional repressor

Repressed targets (6):
Operon murQ-murR-murP-amiE-nagZ-namZ
  - murQ (BSU_01700), N-acetyl-muramic acid-6P etherase
  - murR (BSU_01690), transcriptional repressor
  - murP (BSU_01680), N-acetyl muramic acid PTS permease, EIIBC component
  - amiE (BSU_01670), N-acetylmuramyl-L-alanine amidase
  - nagZ (BSU_01660), N-acetylglucosaminidase
  - namZ (BSU_01650), exo-β-N-acetylmuramidase

Regulator gene: transcriptional regulator MurR-N-acetylmuramic acid
Function: regulation of muramic acid utilization
Locus: BSU_01690
